Possible Homo sapiens genes, matched automatically to the figure's text: APP, AFP, LEP, FADD, CAT, PEPE

Caption: Selected enriched KEGG pathways among DETs between S41 and S43 during tail resorption. (A) Glycolysis/Gluconeogenesis pathway. Note that nearly all were downregulated between S41 and S43. A rectangle indicates a gene product (an enzyme). The down-regulated genes are shown in green. The light blue genes have no change in expression level. The numbers in the all boxes correspond to the enzyme commission numbers which are associated with a recommended name for the respective enzyme and clear circles indicate metabolic products. (B) Alzheimer's disease pathway. Note that all but one DETs were downregulated. The exception was CASP9, which is important for inducing cell death and not surprisingly upregulated. Green color indicates down-regulated DETs and red represents up-regulated DETs.
Paper: Gene Expression Program Underlying Tail Resorption During Thyroid Hormone-Dependent Metamorphosis of the Ornamented Pygmy Frog Microhyla fissipes. Shouhong Wang, et al. Front Endocrinol (Lausanne). 2019;10:11. PMC6357680, Figure 9
Pathway figure: Selected enriched KEGG pathways among DETs between S41 and S43 during tail resorption
